Type: protein
Organism: Homo sapiens

Curated causal relations that act on it:
bortezomib (chemical) down-regulates the activity of [this protein] by chemical inhibition.
  Evidence (PMID 21504411; Homo sapiens, myeloma cell): Proteasome inhibition is a modern and surprisingly successful approach how to cancer treatment. Bortezomib (Velcade®) is a first-in-class proteasome inhibitor and has been approved for first-line treatment of multiple myeloma and second-line treatment of mantle cell lymphoma.

Regulated entity: PSMD1
Identifier: Q99460
Protein name: 26S proteasome non-ATPase regulatory subunit 1